Pathway figure: Signaling pathways of obese/T2D cell, of critical COVID-19 cases
Paper: Immune Response to SARS-CoV-2 Infection in Obesity and T2D: Literature Review. Jorge Pérez-Galarza, et al. Vaccines (Basel). 2021 Feb;9(2):102. PMC7911386, F2
Automatic matches of the figure's words to Homo sapiens gene names (unchecked): ACE2, TLR8, TLR7, IRF7, MYD88, IRAK2, CRP, CCL2, IL1B, NLRP3, EGR1, BAX
Automatic matches of the figure's words to Mus musculus gene names (unchecked): Ang2, Ang4, Ang6, Ang3, Ang5, Ace2, Tlr8, Tlr7, Irf7, Myd88, Irak2, Crp, Ccl2, Nlrp3, Egr1, Bax

Caption: Signaling pathways of obese/T2D cell, of critical COVID-19 cases. Obese and T2D patients have already activated inflammatory pathways. SARS-CoV-2 entry though ACE2 receptor, can alters ACE2/MasR1 axis inducing MAPK6 activation, triggering pyroptosis with high IL-1 production (cytokine storm). Uptake of viral antigens by intracellular Toll Like Receptors (TLR 7/8) can signal through NF-κB pathway, resulting in more inflammatory cytokine production (IL-1β, IL-6, IL-8, IL-18, CCL-2, and TNF-α) (cytokine storm). In addition, viral RNA can induce NLRP3 activation resulting in secretion of IL-1β (inflammasome), leading to further activated inflammation. Excessive inflammatory cytokines (IL-1/IL-6) can block IFN type 1 production. MAPK: mitogen-activated protein kinase, IL: Interleukins, ILR: Interleukins receptor, TNF: Tumor necrosis factor, BAX: BCL2-associated X genes, JNK: c-Jun N-terminal kinase, IRAK-2: Interleukin-1 receptor-associated kinase 2, EGRs: Early response genes, NF-κB: nuclear factor kappa B, TLR: toll-like receptor, CCL2: C-C motif chemokine ligand 2, ROS: Reactive oxygen species, mir146a: microRNA-146a, NLRP3: NLR family pyrin domain containing 3, ASC: Adaptor protein. Created with BioRender.com.
